Automatic matches of the figure's words to Homo sapiens gene names (unchecked): EGFR, FYN, SRC, EGF

Caption: Canonical signaling of muscarinic receptors. The muscarinic acetylcholine receptors (mAChRs) are coupled to trimeric G proteins that consist of α-, β- and γ-subunits. M2 and M4 receptors couple preferentially to Gi/0, whereas M1, M3 and M5 receptors mainly couple to Gq/11. Upon stimulation with acetylcholine or a related agonist, M2 and M4 receptors inhibit the activity of the adenylyl cyclase (AC), leading to a decrease in intracellular cAMP levels. In addition, both receptor subgroups can activate ion channels. M1, M3 and M5 receptors activate PKC by means of upstream PLC activation and increase in IP3 and Ca2+ levels. PKC can activate Raf kinase, leading to the activation of the MAP kinase cascade and ERK1/2. Pathways that are common for all receptor subtypes are the activation of ERK1/2 via a Src/PI3K pathway or transactivation of the EGF receptor. Transactivation of EGFR by M2 and M4 receptors occurs in a Fyn dependent mechanism, whereas M1, M3 and M5 utilize matrix metalloproteases (MMP) that release extracellular, EGF like peptides.
Paper: Non-Neuronal Functions of the M2 Muscarinic Acetylcholine Receptor . Wymke Ockenga, et al. Genes (Basel). 2013 Jun;4(2):171-197. PMC3899973, F1
Pathway figure: Canonical signaling of muscarinic receptors
